Pathway figure: Research Progress on the Functions and Mechanism of circRNA in Cisplatin Resistance in Tumors
Paper: Research Progress on the Functions and Mechanism of circRNA in Cisplatin Resistance in Tumors. Qingchun Mu, et al. Front Pharmacol. 2021;12:709324. PMC8458655, F13
Text mining of the figure suggests these Homo sapiens genes: WNT1, WNT2, WNT2B, WNT3, WNT3A, WNT4, WNT6, WNT7A, WNT7B, WNT8A, WNT8B, WNT9A, WNT9B, WNT10A, WNT10B, WNT11, WNT16, WNT5A, WNT5B, MIR506, CDKN1A, TCEAL1, NSG1, H3P16, SEMA6D, ATP8A2, ABCB6, WDTC1, MIR424

Caption: Cisplatin resistance mechanism of circRNA in osteosarcoma. Only four papers have been published on the cisplatin resistance of circRNA in osteosarcoma, which involves ceRNA NET, Wnt signaling pathway, and ABC transporter.
